Regulon: SrlR regulon
Organism: Citrobacter koseri ATCC BAA-895
Source: RegPrecise 3
Regulator type: Transcription factor
Regulation mode: repressor
Size: 7 genes in 1 operons
Method: comparative genomics reconstruction; positions are relative to the first gene's start codon
Biological process: Sorbitol utilization
Effector: Sorbitol-6-phosphate
Regulator family: DeoR
Regulator locus tag: CKO_04061
Regulog: SrlR - Enterobacteriales

Regulated operons:
Operon srlA-srlE-srlB-srlD-srlM-srlR-gutQ
  Site: AACTTTCA-(13)-ATCTTTCA at -122 (score 9)
  srlA (CKO_04056): PTS system, glucitol/sorbitol-specific IIC component (EC 2.7.1.69)
  srlE (CKO_04057): PTS system, glucitol/sorbitol-specific IIB component and second of two IIC components (EC 2.7.1.69)
  srlB (CKO_04058): PTS system, glucitol/sorbitol-specific IIA component (EC 2.7.1.69)
  srlD (CKO_04059): Sorbitol-6-phosphate 2-dehydrogenase (EC 1.1.1.140)
  srlM (CKO_04060): Glucitol operon activator protein
  srlR (CKO_04061): transcriptional repressor for glucitol operon (DeoR family)
  gutQ (CKO_04062): putative sugar phosphate isomerase
